KIAA0020: innate immunity interactions
Curated in InnateDB. Organism: Homo sapiens.

RNF2 (RING1B) physically associates with KIAA0020 (physical association). anti bait coimmunoprecipitation, epithelial cell, prostate gland, PMID 24457600